Pathway figure: Top network, “DNA Replication, Recombination, and Repair, Gene Expression, Cancer”, formed by genes exhibiting altered expression in MLT-pretreated MCF-7 cells upon MMS exposure relative to untreated MMS-exposed cells
Paper: Melatonin enhances DNA repair capacity possibly by affecting genes involved in DNA damage responsive pathways. Ran Liu, et al. BMC Cell Biol. 2013;14:1-1. PMC3543845, F2
Candidate Homo sapiens genes, from OCR of the figure and alias matching: CCNB2, POLB, WRN, PRDX6, GTF2IRD2B, ARHGAP6, TRAPPC1, PARP11, SPAG5, CEP63, DCAF11, CR2, THEM5, INTS2, DYNLL2, C2CD2, ZNF264, ZNF805

Caption: The top network, “DNA Replication, Recombination, and Repair, Gene Expression, Cancer”, formed by genes exhibiting altered expression in MLT-pretreated MCF-7 cells upon MMS exposure relative to untreated MMS-exposed cells. Upregulated transcripts are shaded in red, while downregulated transcripts are shaded in green, with color intensity signifying the magnitude of fold change. Each interaction is supported by at least one literature reference identified in the Ingenuity Pathway Knowledge Base, with solid lines representing direct interactions, and dashed lines representing indirect interactions.
